Protein: WRN (WRN RecQ like helicase)
Species: Homo sapiens
Database: PhosphoSitePlus regulatory sites
Protein type: Cell cycle regulation; DNA repair, damage; DNA-binding; EC 3.6.4.12; Helicase; Nucleolus
UniProt: Q14191

Modified sites with a known effect (12):
- K366 acetylation: GEDVLGNkVERKEDG | function: protein stabilization; ubiquitination | note: inhibits ubiquitination | PMID 20428248
- S426 phosphorylation: YKSTEHLsPNDNEND | function: molecular association, regulation; intracellular localization | process: DNA repair, altered | protein binding: RPA1 (induced) | PMID 34612580
- S440 phosphorylation: DTSYVIEsDEDLEME | function: intracellular localization | process: DNA repair, induced | note: localization to nucleoli, protection of cells from DSBs produced by etoposide | PMID 24429382
- S467 phosphorylation: DTSYVIEsDEDLEME | function: intracellular localization | process: DNA repair, induced | note: localization to nucleoli, protection of cells from DSBs produced by etoposide | PMID 24429382
- K496 sumoylation: PTHSKCLkMERNLGL | function: intracellular localization | PMID 15355988
- K887 acetylation: LTEIRNEkFRLYKLK | domain RecQ_Zn_bind | function: protein stabilization; ubiquitination | note: inhibits ubiquitination | PMID 20428248
- K1117 acetylation: YSYKPCDkISSGSNI | function: protein stabilization; ubiquitination | note: inhibits ubiquitination | PMID 20428248
- K1127 acetylation: SGSNISKkSIMVQSP | function: protein stabilization; ubiquitination | note: inhibits ubiquitination | PMID 20428248
- S1133 phosphorylation: KKSIMVQsPEKAYSS | function: molecular association, regulation; intracellular localization | process: DNA repair, induced | protein binding: MRE11A (induced) | note: association of WRN with the MRE11 complex and MRE11 foci-formation after replication-dependent DSBs | PMID 27634057
- S1141 phosphorylation: PEKAYSSsQPVISAQ | function: protein degradation; molecular association, regulation; ubiquitination | process: cell cycle regulation; DNA repair, induced | other binding: DNA (induced) | note: WRN replication at S1141 modulates its dissociation from DSBs during replication stress and prevents chromosome breaks | PMID 26695548
- K1389 acetylation: CSSSKRSkEEVGINT | function: protein stabilization; ubiquitination | note: inhibits ubiquitination | PMID 20428248
- K1413 acetylation: RLPVWFAkGSDTSKK | function: protein stabilization; ubiquitination | note: inhibits ubiquitination | PMID 20428248
